A pathway in Homo sapiens.


Also drawn, without a connecting line: GPR84; OR1F1; OR8G2 (OR8G2P); ALG6; IL8RB (CXCR2); TAAR2; OR1N1; OR8G1; CXCR3; IL8RA (CXCR1); GPR77 (C5AR2); OR10A1 (OR10A5); CCKBR; LGR6; OR1E1; UTS2R; OR1G1; OR10A5; CHRM3; LGR7 (RXFP1); GPR143; OR1J5 (OR1J2); OR10A2; CHRM2; LPHN3 (ADGRL3); GPR55; OR1E3P; OR51A1P; CNR1; LPHN2 (ADGRL2); GPR145 (MCHR2); OR1R1P; CELSR3; CCR2; LTB4R2; GPR88; OR2A9P; CELSR2; CCR5; MASS1 (ADGRV1); GPR62; OR2M4; CELSR1; DRD3; NTSR1; GPR61; OR2A20P; ADORA3; DRD4; PTGFR; GPR56 (ADGRG1); OR2B6; ADRA1D; EMR3 (ADGRE3); P2RY11; GPR135; OR2H1; ADORA2A; EMR2 (ADGRE2); TAAR5; GPR (GPR176); OR2F1; ADRB2; EBI2 (GPR183); SMO; GPR116 (ADGRF5); OR2A5; HSA8 (OR6C3); EDG1 (S1PR1); SSTR2; P2RY13; OR2A4; HSA3 (OR6C2); EDNRA; RLN3R1 (RXFP3); GPR132; OR3A4 (OR3A4P); HSA12; FSHR; TAAR3 (TAAR3P); GPR133 (ADGRD1); OR3A3; HSA10; F2R; VN1R1; GPR73L1 (PROKR2); OR3A1; HSA1 (OR5AC2); FY (ACKR1); OR5D3P; GPR18; HTR1F; GHRHR; GPR17; OR5-85 (OR1E1); HTR7; GRCA (GPR162); GRPR; HTR2A; GPR83; OR5E1P; GRM1; OR7E19P; GNRHR; OR7E18P; HRH4; OR7E24; OR7E35P

Members (106): EDNRA, CXCR2, UTS2R, GPR18, CELSR3, GPR176, OR7E35P, CXCR1, ALG6, DRD3, P2RY13, OR7E19P, ADGRG1, HSA10, ADGRL3, GPR83, OR8G1, MCHR2, C5AR2, OR1F1, GPR135, HSA12, OR5D3, OR3A4P, ADORA2A, CXCR3, GPR162, GPR132, HTR1F, OR2A20P, HRH4, GRM1, GPR88, F2R, OR2H1, ADGRV1, FSHR, CHRM2, TAAR3P, OR1R1, GNRHR, GHRHR, OR10A5, ADRA1D, DRD4, HTR2A, OR2F1, OR51A1P, OR6C3, OR6C2, P2RY11, CNR1, S1PR1, OR2A4, OR1E1, GPR84, CCKBR, RXFP3, OR7E24, OR1G1, PROKR2, CELSR1, LGR6, GPR17, GPR55, HTR7, GPR183, OR3A1, OR1E3, GRPR, SMO, ACKR1, OR2B6, ADRB2, GPR62, OR2M4, OR1N1, CCR2, GPR143, LTB4R2, CHRM3, ADGRD1, OR2A9P, OR10A2, OR7E18P, PTGFR, ADGRL2, NTSR1, OR5AC2, OR2A5, ADGRE3, ADGRF5, TAAR5, OR3A3, TAAR2, OR5E1P, OR1J2, CCR5, VN1R1, ADORA3, OR8G2P, CELSR2, SSTR2, GPR61, RXFP1, ADGRE2

Pathway name: GPCRs, other
Organism: Homo sapiens. WikiPathways WP117.
Classified as: G protein mediated signaling pathway

This pathway was created using the GPCRDB (Horn et al., 1998), http://www.gpcr.org/7tm/ (originally at http://www.cmbi.kun.nl/7tm/). The groupings are based on the GPCR phylogenetic tree available from the GPCRDB and the training sets used by Karchin et al. (Bioinformatics, 2002, pg. 147-159). The labels indicate children and grandchildren of the various classes of GPCRs as described by these references.

Proteins on this pathway have targeted assays available via the CPTAC Assay Portal

References:
- Karchin R et al. (2002) Classifying G-protein coupled receptors with support vector machines. Bioinformatics. PMID 11836223
- Horn F et al. (1998) GPCRDB: an information system for G protein-coupled receptors. Nucleic Acids Res. PMID 9399852